Pathway figure: Fats and Factors: Lipid Profiles Associate with Personality Factors and Suicidal History in Bipolar Subjects
Paper: Fats and Factors: Lipid Profiles Associate with Personality Factors and Suicidal History in Bipolar Subjects. Simon J. Evans, et al. PLoS One. 2012;7(1):e29297. PMC3258247, F1

Caption: Major dietary inputs are shown with arrows and enzymes catalyzing each conversion are given.
